Caption: Transcription pathway for melatonin biosynthetic enzymes. The axon terminal of the neuron originating from the superior cervical ganglion releases norepinephrine (NE) into the synapse when stimulated. NE binds to beta-1 (β1) and alpha-1 (α1) receptors on the cell membrane of pineal gland cells (pinealocytes). β1 receptor stimulation leads to activation of downstream signaling of Gαs, adenylate cyclase (AC), and phosphorylated protein kinase A (PKA-P) to stimulate the transcription of AA-NAT RNA which will be transcribed into biosynthetic enzymes to synthesize melatonin.
Paper: Circadian Rhythm Dysregulation and Restoration: The Role of Melatonin. Clayton Vasey, et al. Nutrients. 2021 Oct;13(10):3480. PMC8538349, F4
Pathway figure: Circadian Rhythm Dysregulation and Restoration: The Role of Melatonin
